Automatic matches of the figure's words to Homo sapiens gene names (unchecked): MAX, ENDOG, ATM, MYD88, BAX, CASP3

Caption: The scheme shows the most probable interactions between different transcripts according to KEGG pathway criteria. Additionally, transcription levels of each gene are shown according to TPM value to evaluate corresponding expression patterns in response to saxitoxin injection. Transcription patterns were evaluated 0, 4, 8, 16, 24, and 48 h post-injection.
Paper: Uncovering the Complex Transcriptome Response of Mytilus chilensis against Saxitoxin: Implications of Harmful Algal Blooms on Mussel Populations. Camille Detree, et al. PLoS One. 2016;11(10):e0165231. PMC5072731, Fig 8
Pathway figure: Uncovering the Complex Transcriptome Response of Mytilus chilensis against Saxitoxin: Implications of Harmful Algal Blooms on Mussel Populations
